Pathway figure: Inhibition of synergetic EC inflammation by IKK2/STAT3i and JAK1i(A) Pie chart of Mix-induced proteins (LFC >1, BH adjusted p-value <0
Paper: Targeting synergetic endothelial inflammation by inhibiting NFKB and JAK-STAT pathways. Stijn A. Groten, et al. iScience. 2025 Sep 19;28(9). PMC12396245, F2
Candidate Homo sapiens genes, from OCR of the figure and alias matching: TNF, NFKB2, BCL3, HFE, HLA-C, B2M, POMP, PSME2, HLA-F, TAPBP, HLA-B, TAP2, PSMB10, PSMB9, TAP1, VCAM1, ICOSLG, CD40, ICAM1, SELE, HLA-E, HLA-A, PARP14, TRAF1, TNFAIP3, RIPK2, TRIM21, DTX3L, HLA-DRA, TNIP1, EPSTI1, PARP9, SQSTM1, OPTN, NMI, STAT2, SP100, JAK3, CD74, CTSS, IRF7, PML, OAS3, CTSB, IFIH1, STAT1, IFIT5, IRF9, RRM2, CMPK2, IFIT3, GSDMD, CASP1, CASP4, IFNG, CCL14, CXCL8, CXCL1, CCL2, CXCL10, CXCL11, CXCL9, CCL8, CXCL3, CXCL2, CCL20, CX3CL1, CCL5, OAS2, ISG15, RBCK1, NUB1, CD38, TNFRSF10C, STING1, IFIT1, GBP1, SAMD9L, GBP5, GBP4, UBD, NNMT, TNFRSF10D, MX2, GBP2, ANGPT2, APOC3, IDO1, VWF, APOL1, CD274, PDCD1LG2

Caption: Inhibition of synergetic EC inflammation by IKK2/STAT3i and JAK1i(A) Pie chart of Mix-induced proteins (LFC >1, BH adjusted p-value <0.01, moderated t-test) categorized by inhibition: IKK2/STAT3i (TP) (light green), JAK1i (IT) (light blue), either (both TP or IT, light red), or none (gray).(B) Top 6 enriched terms of proteins inhibited by IKK2/STAT3i (green), JAKi (blue) or either inhibitor (red) in KEGG (purple), WikiPathways (dark red), and Reactome (dark purple) databases.(C) Protein interaction network based on the highest confidence (>0.9) StringDB interactions. Processes of interest are indicated in squares.(D) Heatmap of chemokine LFQ levels in the secretome at 4h, 8h, and 24h in conditions as indicated. TNFα and IFNγ are added experimentally. Color indicates conditions, unstimulated (gray), Mix (red), Mix + JAKi (pink), Mix + IKK2/STAT3i (dark red).(E) LFQ levels of chemokines CXCL1 and CXCL10 in conditions as indicated. Crossbar indicates mean (N = 2 biological replicates)
